Equation: putrescine + pyruvate = 4-aminobutanal + L-alanine
Left side:
- putrescine [1,4-butanediammonium]: CHEBI:326268; formula C4H14N2, charge 2; SMILES [NH3+]CCCC[NH3+]
- pyruvate: CHEBI:15361; formula C3H3O3, charge -1; SMILES CC(=O)C(=O)[O-]
Right side:
- 4-aminobutanal [4-ammoniobutanal]: CHEBI:58264; formula C4H10NO, charge 1; SMILES [NH3+]CCCC=O
- L-alanine [L-alanine zwitterion]: CHEBI:57972; formula C3H7NO2, charge 0; SMILES C[C@H]([NH3+])C(=O)[O-]
Reaction SMILES (left to right): [NH3+]CCCC[NH3+].CC(=O)C(=O)[O-]>>[H]C(=O)CCC[NH3+].C[C@H]([NH3+])C(=O)[O-]
Status: approved, chemically balanced.

Enzymes curated in Swiss-Prot (1 proteins, 1 organisms):
- Pseudomonas aeruginosa (strain ATCC 15692 / DSM 22644 / CIP 104116 / JCM 14847 / LMG 12228 / 1C / PRS 101 / PAO1): spuC (Q9I6J2; curator inference; PMID:12081945)

Literature: PMID:12081945, PMID:21540064

Enzyme classification: EC 2.6.1.113, putrescine--pyruvate transaminase
Cross-references: KEGG R08714; MetaCyc RXN-8
Rhea entry RHEA:30707.
